MNXR182898: succinate:quinone oxidoreductase

Reaction: succinate + C15602 = a quinol + fumarate
Not balanced or not checked.
Compounds:
- succinate (MNXM25; chebi:30031), C4H4O4, charge -2, SMILES O=C([O-])CCC(=O)[O-]
- C15602 (MNXM496895; seedM:cpd19168)
- a quinol (MNXM4100; metacycM:Reduced-Quinones), C6H2O2*4, charge 0, SMILES [*]C1=C([*])C(O)=C([*])C([*])=C1O
- fumarate (MNXM737340; chebi:29806), C4H2O4, charge -2, SMILES O=C([O-])/C=C/C(=O)[O-]

The same reaction in each source database:
- ModelSEED rxn39326 (succinate:quinone oxidoreductase): Succinate + C15602 = Fumarate + p-Hydroquinone
